C16orf87 (Homo sapiens): relations recorded in Comparative Toxicogenomics Database

C16orf87 is affected by FR900359 [PMID 37730182]; coumarin [PMID 35688186].